Pathway: glycine biosynthesis
Organism: Halorubrum lacusprofundi (strain ATCC 49239 / DSM 5036 / JCM 8891 / ACAM 34)

Class: Amino-acid biosynthesis

Sub-pathway: glycine from L-serine
Step 1 of 1: Serine hydroxymethyltransferase, gene glyA (Hlac_2034), UniProt B9LQJ1, EC 2.1.2.1
  (6R)-5,10-methylene-5,6,7,8-tetrahydrofolate + glycine + H2O = (6S)-5,6,7,8-tetrahydrofolate + L-serine [RHEA:15481]
  Cofactors: pyridoxal 5'-phosphate
  Location: Cytoplasm
  Evidence for the pathway: by sequence model
